Drug: Amicycline (USAN/INN)
KEGG drug D02899

Properties
  Formula: C21H23N3O7
  Exact mass: 429.1536
  Mol weight: 429.42

Efficacy
  Antibacterial

Class
  Antibacterial
  DG01197  Tetracycline antibiotic

Classification
  Drug groups > Antibacterial > DG01197  Tetracycline antibiotic
  Antimicrobials > Antibacterials > Protein biosynthesis inhibitor > Tetracycline

Cross-references
  CAS: 5874-95-3
  PubChem: 17397056
  ChEBI: 188587
  LigandBox: D02899
  NIKKAJI: J8.300C
